Organism: Bacillus subtilis 168
Source: SubtiWiki

Genes in order:
1. murJ (BSU_30050): lipid II flippase
2. ytzG (BSU_30035): putative 16S pseudouridylate synthase

Operon: murJ to ytzG operon
